Daunorubicin (part 1 of 2)
Homo sapiens, Comparative Toxicogenomics Database, MeSH D003630

Daunorubicin results in increased expression of mRNA:
- AGRN, ANXA4, CEACAM1, EI24, EPM2AIP1, FDXR, MAP2K3, PLK3, SDC1, TAP1, TAX1BP3, TNFSF9, TP53I3, TP53TG1 (PMID 17374387)
- ATM, CCND3, CDC25A, CDKN1A, CDKN2B, CLK2, E2F5, NRAS, RB1, RBBP6, TP53 (PMID 12656675)
- BAX, DUSP4, FAS, GDF15, GPX1, KCNJ2, PRKX, ZMAT3 (PMID 26537877)
- ABCB1, BTRC, NOX4 (PMID 34963561)
- SMPD1, SMPD3 (PMID 19698806)
- ABCG2 (PMID 20019844)
- BIRC5 (PMID 27780733)
- CCNG2 (PMID 18754885)
- F3 (PMID 11721405)

Daunorubicin results in decreased expression of mRNA:
- ACTA1, ANK2, ATP1A2, CACNA1G, CACNA2D2, CAVIN4, CKM, CORIN, DMD, ERBB3, HRC, IRX4, JAK2, KCNH2, KCNQ1, LDB3, MYH6, MYH7, MYOM2, NRAP, PPP1R3A, PRDM16, PYGM, RYR2, SCN2B, SCN5A, TNNT1 (PMID 26537877)
- CAB39, CEBPZ, MAP3K5, NCK2, PRC1 (PMID 17374387)
- ABCB1 (PMID 20957165)
- ANXA2 (PMID 21223737)
- BCL2 (PMID 19421372)
- MAPT (PMID 16930453)
- MCL1 (PMID 34963561)
- MDM4 (PMID 12656675)
- NQO1 (PMID 22021338)
- SERPINE1 (PMID 11336794)

Daunorubicin results in decreased expression of protein:
- CCL2, CCL4, CXCL8, VEGFA (PMID 20116850)
- MCL1, SP1 (PMID 34963561)
- ABCB1 (PMID 20957165)
- ANXA2 (PMID 21223737)
- AURKA (PMID 23872705)
- MAPT (PMID 16930453)
- NQO1 (PMID 22021338)
- SERPINE1 (PMID 11336794)

Daunorubicin affects the expression of mRNA:
- BCL2, CASP3, CASP9, CYCS, H2AX, PARP1 (PMID 27780733)
- BARD1, CCNE1, CDKN2A, RBBP5 (PMID 12656675)
- BIRC5 (PMID 16638212)

Daunorubicin results in increased expression of protein:
- ABCB1, BTRC, H2AX, PPP2CA (PMID 34963561)
- SMPD3, SP3 (PMID 19698806)
- BIRC5 (PMID 16638212)
- CDKN1A (PMID 23872705)
- F3 (PMID 11721405)
- NPPB (PMID 11279304)

Daunorubicin results in decreased activity of protein:
- AR, ESR1, NR1H4, PPARD, PPARG, VDR (PMID 25257666)
- NR3C1 (PMID 19255438)

Daunorubicin results in increased activity of protein:
- AR, ESR1, NR1H4 (PMID 25257666)
- CASP3 (PMID 10766178)
- SMPD1 (PMID 19698806)
- TP53 (PMID 12112851)

Daunorubicin results in decreased phosphorylation of protein:
- AKT1, CREB1, MAPK1, MAPK3 (PMID 34963561)

Daunorubicin results in increased cleavage of protein:
- CASP3, CASP9 (PMID 34963561)
- PARP1 (PMID 10766178)
- PRKCD (PMID 11082532)

Daunorubicin results in increased phosphorylation of protein:
- EIF4EBP1, MTOR, RPS6KB1 (PMID 21898527)

Daunorubicin results in increased expression of:
- CDKN1A (PMID 12112851)

Daunorubicin results in increased degradation of protein:
- DFFA (PMID 12370496)

Daunorubicin results in decreased expression of protein modified form:
- IL6R (PMID 20116850)

Daunorubicin affects the activity of protein:
- TP53 (PMID 35435491)

Interactions in context:
- 4-(4-fluorophenyl)-2-(4-hydroxyphenyl)-5-(4-pyridyl)imidazole inhibits the reaction [Daunorubicin results in increased expression of ABCB1 protein] (PMID 34963561)
- 4-methyl-N1-(3-phenylpropyl)benzene-1,2-diamine inhibits the reaction [Daunorubicin results in increased expression of ABCB1 mRNA] (PMID 34963561)
- 4-methyl-N1-(3-phenylpropyl)benzene-1,2-diamine inhibits the reaction [Daunorubicin results in increased expression of ABCB1 protein] (PMID 34963561)
- 5,7-dimethoxyflavone inhibits the reaction [ABCB1 protein results in decreased uptake of Daunorubicin] (PMID 34217736)
- 5-hydroxyflavone inhibits the reaction [Elacridar inhibits the reaction [ABCB1 protein results in decreased uptake of Daunorubicin]] (PMID 34217736)
- 5-methoxyflavone inhibits the reaction [ABCB1 protein results in decreased uptake of Daunorubicin] (PMID 34217736)
- [5-Methoxypsoralen results in decreased activity of ABCB1 protein] which results in decreased export of and results in increased abundance of Daunorubicin (PMID 29079042)
- ABCB1 affects the susceptibility to Daunorubicin (PMID 12174371)
- ABCB1 mutant form promotes the reaction [Daunorubicin results in decreased expression of ABCB1 mRNA] (PMID 20957165, 20957165)
- ABCB1 mutant form promotes the reaction [Daunorubicin results in decreased expression of ABCB1 protein] (PMID 20957165, 20957165)
- ABCB1 mutant form promotes the reaction [Magnetite Nanoparticles results in increased susceptibility to Daunorubicin] (PMID 20957165)
- ABCB1 mutant form results in increased susceptibility to Daunorubicin (PMID 20957165)
- ABCB1 protein affects the susceptibility to Daunorubicin (PMID 24954033)
- ABCB1 protein results in decreased susceptibility to Daunorubicin (PMID 35972551)
- ABCB1 protein results in decreased uptake of Daunorubicin (PMID 10617675, 34217736)
- ABCB1 protein results in increased export of Daunorubicin (PMID 12526924, 35972551, 9815696)
- ABCB1 protein results in increased import of Daunorubicin (PMID 18955043)
- ABCB1 protein results in increased transport of Daunorubicin (PMID 11231118, 12708479)
- Amiodarone inhibits the reaction [ABCB1 protein results in increased transport of Daunorubicin] (PMID 11231118)
- aurapten promotes the reaction [ABCB1 protein results in increased import of Daunorubicin] (PMID 18955043)
- azelastine inhibits the reaction [ABCB1 protein results in increased transport of Daunorubicin] (PMID 11231118)
- baicalein inhibits the reaction [ABCB1 protein results in decreased uptake of Daunorubicin] (PMID 34217736)
- baicalein inhibits the reaction [Elacridar inhibits the reaction [ABCB1 protein results in decreased uptake of Daunorubicin]] (PMID 34217736)
- biochanin A inhibits the reaction [ABCB1 protein results in decreased uptake of Daunorubicin] (PMID 34217736)
- biochanin A promotes the reaction [Elacridar inhibits the reaction [ABCB1 protein results in decreased uptake of Daunorubicin]] (PMID 34217736)
- Carvedilol inhibits the reaction [ABCB1 protein results in increased transport of Daunorubicin] (PMID 12708479)
- [Carvedilol inhibits the reaction [ABCB1 protein results in increased transport of Daunorubicin]] which results in decreased susceptibility to Daunorubicin (PMID 12708479)
- Cyclosporine inhibits the reaction [ABCB1 protein results in increased export of Daunorubicin] (PMID 12526924)
- [Daunorubicin co-treated with bromotetrandrine co-treated with Magnetite Nanoparticles] results in decreased expression of ABCB1 mRNA (PMID 22114476)
- [Daunorubicin co-treated with bromotetrandrine] results in decreased expression of ABCB1 mRNA (PMID 22114476)
- Daunorubicin promotes the reaction [ABCB1 mutant form results in decreased expression of ABCB1 protein] (PMID 20957165, 20957165)
- Daunorubicin promotes the reaction [Magnetite Nanoparticles results in decreased expression of ABCB1 protein] (PMID 20957165)
- desethylamiodarone inhibits the reaction [ABCB1 protein results in increased transport of Daunorubicin] (PMID 11231118)
- desmethylazelastine inhibits the reaction [ABCB1 protein results in increased transport of Daunorubicin] (PMID 11231118)
- dihydromyricetin inhibits the reaction [ABCB1 protein results in decreased uptake of Daunorubicin] (PMID 34217736)
- Elacridar inhibits the reaction [ABCB1 protein results in decreased uptake of Daunorubicin] (PMID 34217736)
- enasidenib inhibits the reaction [ABCB1 protein results in decreased susceptibility to Daunorubicin] (PMID 35972551)
- enasidenib inhibits the reaction [ABCB1 protein results in increased export of Daunorubicin] (PMID 35972551)
- [enasidenib inhibits the reaction [ABCB1 protein results in increased export of Daunorubicin]] which results in increased susceptibility to Daunorubicin (PMID 35972551)
- flavone inhibits the reaction [ABCB1 protein results in decreased uptake of Daunorubicin] (PMID 34217736)
- flavone promotes the reaction [Elacridar inhibits the reaction [ABCB1 protein results in decreased uptake of Daunorubicin]] (PMID 34217736)
- galangin inhibits the reaction [Elacridar inhibits the reaction [ABCB1 protein results in decreased uptake of Daunorubicin]] (PMID 34217736)
- [ginkgolic acid affects the activity of ABCB1 protein] which results in increased abundance of Daunorubicin (PMID 18204840)
- [glabridin affects the activity of ABCB1 protein] which results in increased abundance of Daunorubicin (PMID 18204840)
- glycitein inhibits the reaction [ABCB1 protein results in decreased uptake of Daunorubicin] (PMID 34217736)
- glycitein promotes the reaction [Elacridar inhibits the reaction [ABCB1 protein results in decreased uptake of Daunorubicin]] (PMID 34217736)
- [Glycyrrhetinic Acid affects the activity of ABCB1 protein] which results in increased abundance of Daunorubicin (PMID 18204840)
- Imatinib Mesylate inhibits the reaction [Daunorubicin results in increased expression of ABCB1 protein] (PMID 34963561)
- [Imatinib Mesylate inhibits the reaction [Daunorubicin results in increased expression of ABCB1 protein]] which results in decreased export of Daunorubicin (PMID 34963561)
- isovitexin inhibits the reaction [ABCB1 protein results in decreased uptake of Daunorubicin] (PMID 34217736)
- kaempferide inhibits the reaction [ABCB1 protein results in decreased uptake of Daunorubicin] (PMID 34217736)
- kaempferide inhibits the reaction [Elacridar inhibits the reaction [ABCB1 protein results in decreased uptake of Daunorubicin]] (PMID 34217736)
- kaempferol inhibits the reaction [ABCB1 protein results in decreased uptake of Daunorubicin] (PMID 34217736)
- Luteolin inhibits the reaction [ABCB1 protein results in decreased uptake of Daunorubicin] (PMID 34217736)
- Magnetite Nanoparticles promotes the reaction [ABCB1 mutant form promotes the reaction [Daunorubicin results in decreased expression of ABCB1 mRNA]] (PMID 20957165, 20957165)
- Magnetite Nanoparticles promotes the reaction [ABCB1 mutant form promotes the reaction [Daunorubicin results in decreased expression of ABCB1 protein]] (PMID 20957165, 20957165)
- Magnetite Nanoparticles promotes the reaction [ABCB1 mutant form results in increased susceptibility to Daunorubicin] (PMID 20957165)
- Magnetite Nanoparticles promotes the reaction [Daunorubicin promotes the reaction [ABCB1 mutant form results in decreased expression of ABCB1 protein]] (PMID 20957165, 20957165)
- Magnetite Nanoparticles promotes the reaction [Daunorubicin results in decreased expression of ABCB1 mRNA] (PMID 20957165)
- Magnetite Nanoparticles promotes the reaction [Daunorubicin results in decreased expression of ABCB1 protein] (PMID 20957165)
- [matairesinol affects the activity of ABCB1 protein] which results in increased abundance of Daunorubicin (PMID 18204840)
- [Methoxsalen results in decreased activity of ABCB1 protein] which results in decreased export of and results in increased abundance of Daunorubicin (PMID 29079042)
- Mitotane inhibits the reaction [ABCB1 protein results in increased export of Daunorubicin] (PMID 9815696)
- [MLN 8237 affects the activity of ABCB1 protein] which affects the export of Daunorubicin (PMID 34896433)
- naringenin inhibits the reaction [ABCB1 protein results in decreased uptake of Daunorubicin] (PMID 34217736)
- naringenin inhibits the reaction [Elacridar inhibits the reaction [ABCB1 protein results in decreased uptake of Daunorubicin]] (PMID 34217736)
- nobiletin promotes the reaction [ABCB1 protein results in increased import of Daunorubicin] (PMID 18955043)
- [phyllodulcin affects the activity of ABCB1 protein] which results in increased abundance of Daunorubicin (PMID 18204840)
- puerarin inhibits the reaction [ABCB1 protein results in decreased uptake of Daunorubicin] (PMID 34217736)
- Quercetin inhibits the reaction [ABCB1 protein results in decreased uptake of Daunorubicin] (PMID 34217736)
- schaftoside inhibits the reaction [ABCB1 protein results in decreased uptake of Daunorubicin] (PMID 34217736)
- [sesamin affects the activity of ABCB1 protein] which results in increased abundance of Daunorubicin (PMID 18204840)
- Sesquiterpenes analog inhibits the reaction [ABCB1 protein results in decreased susceptibility to Daunorubicin] (PMID 15466210)
- Silybin inhibits the reaction [ABCB1 protein results in decreased uptake of Daunorubicin] (PMID 34217736)
- Silybin promotes the reaction [Elacridar inhibits the reaction [ABCB1 protein results in decreased uptake of Daunorubicin]] (PMID 34217736)
- [Sodium Azide co-treated with Iodoacetates] inhibits the reaction [ABCB1 protein results in increased export of Daunorubicin] (PMID 12526924)
- tangeretin inhibits the reaction [ABCB1 protein results in decreased uptake of Daunorubicin] (PMID 34217736)
- valspodar inhibits the reaction [ABCB1 protein results in increased export of Daunorubicin] (PMID 9815696)
- venetoclax inhibits the reaction [Daunorubicin results in increased expression of ABCB1 protein] (PMID 34963561)
- [venetoclax inhibits the reaction [Daunorubicin results in increased expression of ABCB1 protein]] which results in decreased export of Daunorubicin (PMID 34963561)
- Verapamil inhibits the reaction [[5-Methoxypsoralen results in decreased activity of ABCB1 protein] which results in decreased export of and results in increased abundance of Daunorubicin] (PMID 29079042)
- Verapamil inhibits the reaction [ABCB1 protein results in increased transport of Daunorubicin] (PMID 12708479)
- Verapamil inhibits the reaction [[Methoxsalen results in decreased activity of ABCB1 protein] which results in decreased export of and results in increased abundance of Daunorubicin] (PMID 29079042)
- zosuquidar trihydrochloride inhibits the reaction [ABCB1 protein results in increased export of Daunorubicin] (PMID 35972551)
- [zosuquidar trihydrochloride results in decreased activity of ABCB1 protein] which results in decreased export of Daunorubicin (PMID 34896433)
- ABCB1A protein results in increased export of Daunorubicin (PMID 16636798)
- Cyclosporine inhibits the reaction [ABCB1A protein results in increased export of Daunorubicin] (PMID 16636798)
- ABCC1 affects the susceptibility to Daunorubicin (PMID 12174371, 18451141)
- ABCC1 protein affects the export of Daunorubicin (PMID 15498506)
- ABCC1 protein affects the susceptibility to Daunorubicin (PMID 9096673, 9334814)
- ABCC1 protein results in decreased susceptibility to Daunorubicin (PMID 12657726, 35972551, 7954421)
- ABCC1 protein results in increased export of Daunorubicin (PMID 35972551)
- ABCC1 protein results in increased secretion of Daunorubicin (PMID 12088114, 15041471)
- ABCC1 results in decreased susceptibility to Daunorubicin (PMID 12115804)
- Benzbromarone inhibits the reaction [ABCC1 protein results in increased secretion of Daunorubicin] (PMID 15041471)
- Camptothecin inhibits the reaction [ABCC1 results in decreased susceptibility to Daunorubicin] (PMID 12115804)
- enasidenib inhibits the reaction [ABCC1 protein results in decreased susceptibility to Daunorubicin] (PMID 35972551)
- enasidenib inhibits the reaction [ABCC1 protein results in increased export of Daunorubicin] (PMID 35972551)
- [enasidenib inhibits the reaction [ABCC1 protein results in increased export of Daunorubicin]] which results in increased susceptibility to Daunorubicin (PMID 35972551)
- Folic Acid deficiency inhibits the reaction [ABCC1 protein results in increased secretion of Daunorubicin] (PMID 15041471)
- homocamptothecin inhibits the reaction [ABCC1 protein results in increased secretion of Daunorubicin] (PMID 12088114)
- [MLN 8237 results in decreased activity of ABCC1 protein] which results in decreased export of Daunorubicin (PMID 34896433)
- [MLN 8237 results in decreased activity of ABCC1 protein] which results in increased susceptibility to Daunorubicin (PMID 34896433)
- PAK 104P inhibits the reaction [ABCC1 protein affects the export of Daunorubicin] (PMID 15498506)
- Verapamil inhibits the reaction [ABCC1 protein affects the export of Daunorubicin] (PMID 15498506)
- verlukast inhibits the reaction [ABCC1 protein results in increased export of Daunorubicin] (PMID 35972551)
- [verlukast results in decreased activity of ABCC1 protein] which results in decreased export of Daunorubicin (PMID 34896433)
- [5-Methoxypsoralen results in decreased activity of ABCC2 protein] which results in decreased export of and results in increased abundance of Daunorubicin (PMID 29079042)
- ABCC2 affects the susceptibility to Daunorubicin (PMID 18451141)
- Indomethacin inhibits the reaction [[5-Methoxypsoralen results in decreased activity of ABCC2 protein] which results in decreased export of and results in increased abundance of Daunorubicin] (PMID 29079042)
- Indomethacin inhibits the reaction [[Methoxsalen results in decreased activity of ABCC2 protein] which results in decreased export of and results in increased abundance of Daunorubicin] (PMID 29079042)
- [Methoxsalen results in decreased activity of ABCC2 protein] which results in decreased export of and results in increased abundance of Daunorubicin (PMID 29079042)
- 3-(6-isobutyl-9-methoxy-1,4-dioxo-1,2,3,4,6,7,12,12a-octahydropyrazino(1',2'-1,6)pyrido(3,4-b)indol-3-yl)propionic acid tert-butyl ester inhibits the reaction [ABCG2 protein results in increased export of Daunorubicin] (PMID 35972551)
- ABCG2 protein results in decreased susceptibility to Daunorubicin (PMID 35972551)
- ABCG2 protein results in increased export of Daunorubicin (PMID 35972551)
- Dactinomycin inhibits the reaction [Daunorubicin results in increased expression of ABCG2 mRNA] (PMID 20019844)
- enasidenib inhibits the reaction [ABCG2 protein results in decreased susceptibility to Daunorubicin] (PMID 35972551)
- enasidenib inhibits the reaction [ABCG2 protein results in increased export of Daunorubicin] (PMID 35972551)
- [enasidenib inhibits the reaction [ABCG2 protein results in increased export of Daunorubicin]] which results in increased susceptibility to Daunorubicin (PMID 35972551)
- ABL1 results in decreased susceptibility to Daunorubicin (PMID 12410571)
- AKR1A1 protein results in increased reduction of Daunorubicin (PMID 18322072)
- AKR1A1 results in increased metabolism of Daunorubicin (PMID 18276838)
- [AKR1A1 results in increased metabolism of Daunorubicin] which results in increased chemical synthesis of daunorubicinol (PMID 18276838)
- AKR1A1 SNP affects the metabolism of Daunorubicin (PMID 18276838)
- AKR1B1 protein results in increased reduction of Daunorubicin (PMID 10510318)
- AKR1B10 protein results in decreased susceptibility to Daunorubicin (PMID 19028477)
- AKR1B10 protein results in increased reduction of Daunorubicin (PMID 19028477)
- [AKR1B10 protein results in increased reduction of Daunorubicin] which results in increased chemical synthesis of daunorubicinol (PMID 19028477)
- ciprofibrate inhibits the reaction [AKR1B10 protein results in increased reduction of Daunorubicin] (PMID 19028477)
- ethyl 1-benzyl-3-hydroxy-2(5H)-oxopyrrole-4-carboxylate inhibits the reaction [AKR1B10 protein results in increased reduction of Daunorubicin] (PMID 19028477)
- Fenofibrate inhibits the reaction [AKR1B10 protein results in increased reduction of Daunorubicin] (PMID 19028477)
- fenofibric acid inhibits the reaction [AKR1B10 protein results in increased reduction of Daunorubicin] (PMID 19028477)
- pirinixic acid inhibits the reaction [AKR1B10 protein results in increased reduction of Daunorubicin] (PMID 19028477)
- sorbinil inhibits the reaction [AKR1B10 protein results in increased reduction of Daunorubicin] (PMID 19028477)
- zopolrestat inhibits the reaction [AKR1B10 protein results in increased reduction of Daunorubicin] (PMID 19028477)
- AKR1C3 protein results in decreased susceptibility to Daunorubicin (PMID 29992508, 33025066, 35972551)
- AKR1C3 protein results in increased metabolism of Daunorubicin (PMID 32588086, 33025066)
- [AKR1C3 protein results in increased metabolism of Daunorubicin] which results in increased abundance of daunorubicinol (PMID 32588086)
- AKR1C3 protein results in increased reduction of Daunorubicin (PMID 33025066, 35972551)
- [AKR1C3 protein results in increased reduction of Daunorubicin] which results in increased abundance of daunorubicinol (PMID 33025066, 35972551)
- AKR1C3 results in increased metabolism of Daunorubicin (PMID 20837989)
- dinaciclib inhibits the reaction [AKR1C3 protein results in decreased susceptibility to Daunorubicin] (PMID 29992508)
- enasidenib inhibits the reaction [AKR1C3 protein results in decreased susceptibility to Daunorubicin] (PMID 35972551)
- enasidenib inhibits the reaction [AKR1C3 protein results in increased reduction of Daunorubicin] (PMID 35972551)
- enasidenib inhibits the reaction [[AKR1C3 protein results in increased reduction of Daunorubicin] which results in increased abundance of daunorubicinol] (PMID 35972551)
- midostaurin inhibits the reaction [AKR1C3 protein results in decreased susceptibility to Daunorubicin] (PMID 33025066)
- midostaurin inhibits the reaction [AKR1C3 protein results in increased metabolism of Daunorubicin] (PMID 33025066)
- NVP-BKM120 inhibits the reaction [AKR1C3 protein results in increased reduction of and results in decreased susceptibility to Daunorubicin] (PMID 30703376)
- Tretinoin inhibits the reaction [AKR1C3 protein results in increased metabolism of Daunorubicin] (PMID 32588086)
- Tretinoin inhibits the reaction [[AKR1C3 protein results in increased metabolism of Daunorubicin] which results in increased abundance of daunorubicinol] (PMID 32588086)
- [Tretinoin results in decreased activity of AKR1C3 protein] which results in increased susceptibility to Daunorubicin (PMID 32588086)
- [4-(4-fluorophenyl)-2-(4-hydroxyphenyl)-5-(4-pyridyl)imidazole co-treated with AKT1 protein] inhibits the reaction [Daunorubicin results in decreased expression of MCL1 mRNA] (PMID 34963561)
- [4-(4-fluorophenyl)-2-(4-hydroxyphenyl)-5-(4-pyridyl)imidazole co-treated with AKT1 protein] inhibits the reaction [Daunorubicin results in decreased expression of MCL1 protein] (PMID 34963561)
- Acetylcysteine inhibits the reaction [Daunorubicin results in decreased phosphorylation of AKT1 protein] (PMID 34963561)
- AKT1 protein inhibits the reaction [Daunorubicin results in decreased expression of MCL1 mRNA] (PMID 34963561)
- AKT1 protein inhibits the reaction [Daunorubicin results in decreased expression of MCL1 protein] (PMID 34963561)
- AKT1 protein inhibits the reaction [Daunorubicin results in decreased expression of SP1 protein] (PMID 34963561)
- AKT1 protein inhibits the reaction [Daunorubicin results in decreased phosphorylation of MAPK1 protein] (PMID 34963561)
- AKT1 protein inhibits the reaction [Daunorubicin results in decreased phosphorylation of MAPK3 protein] (PMID 34963561)
- AKT1 protein results in decreased susceptibility to Daunorubicin (PMID 22252735)
- ANO3 affects the susceptibility to Daunorubicin (PMID 17545624)
- APEX1 protein results in increased reduction of and results in increased susceptibility to Daunorubicin (PMID 10190555)
- [bromotetrandrine co-treated with Daunorubicin] results in increased expression of BAX mRNA (PMID 19421372)
- [bromotetrandrine co-treated with Daunorubicin] results in increased expression of BAX protein (PMID 19421372)
- bromotetrandrine promotes the reaction [[ferric oxide co-treated with ferrous oxide co-treated with Daunorubicin] results in increased expression of BAX protein] (PMID 19421372)
- bromotetrandrine promotes the reaction [[Magnetite Nanoparticles co-treated with Daunorubicin] results in increased expression of BAX mRNA] (PMID 19421372)
- [Daunorubicin co-treated with bromotetrandrine co-treated with Magnetite Nanoparticles] results in increased expression of BAX mRNA (PMID 21720514)
- [Daunorubicin co-treated with bromotetrandrine co-treated with Magnetite Nanoparticles] results in increased expression of BAX protein (PMID 21720514)
- [Daunorubicin co-treated with bromotetrandrine] results in increased expression of BAX mRNA (PMID 21720514)
- [Daunorubicin co-treated with bromotetrandrine] results in increased expression of BAX protein (PMID 21720514)
- [Daunorubicin co-treated with Magnetite Nanoparticles] results in increased expression of BAX mRNA (PMID 19918366)
- [Magnetite Nanoparticles co-treated with Daunorubicin] promotes the reaction [bromotetrandrine results in increased expression of BAX protein] (PMID 19421372)
- [Magnetite Nanoparticles co-treated with Daunorubicin] results in increased expression of BAX mRNA (PMID 19421372)
- [Magnetite Nanoparticles co-treated with Daunorubicin] results in increased expression of BAX protein (PMID 19421372)
- Magnetite Nanoparticles promotes the reaction [[bromotetrandrine co-treated with Daunorubicin] results in increased expression of BAX mRNA] (PMID 19421372)
- BCL2 results in decreased susceptibility to Daunorubicin (PMID 21595920)
- [Bortezomib co-treated with Daunorubicin] results in decreased expression of BCL2 mRNA (PMID 21302442)
- [bromotetrandrine co-treated with Daunorubicin] results in decreased expression of BCL2 protein (PMID 19421372)
- bromotetrandrine promotes the reaction [Daunorubicin results in decreased expression of BCL2 mRNA] (PMID 19421372)
- bromotetrandrine promotes the reaction [[Magnetite Nanoparticles co-treated with Daunorubicin] results in decreased expression of BCL2 protein] (PMID 19421372)
- bromotetrandrine promotes the reaction [Magnetite Nanoparticles promotes the reaction [Daunorubicin results in decreased expression of BCL2 mRNA]] (PMID 19421372)
- [Daunorubicin co-treated with bromotetrandrine co-treated with Magnetite Nanoparticles] results in decreased expression of BCL2 mRNA (PMID 21720514)
- [Daunorubicin co-treated with bromotetrandrine co-treated with Magnetite Nanoparticles] results in decreased expression of BCL2 protein (PMID 21720514)
- [Daunorubicin co-treated with bromotetrandrine] results in decreased expression of BCL2 mRNA (PMID 21720514)
- [Daunorubicin co-treated with bromotetrandrine] results in decreased expression of BCL2 protein (PMID 21720514)
- [Daunorubicin co-treated with Magnetite Nanoparticles] results in decreased expression of BCL2 mRNA (PMID 19918366)
- [Magnetite Nanoparticles co-treated with Daunorubicin] promotes the reaction [bromotetrandrine results in decreased expression of BCL2 protein] (PMID 19421372)
- [Magnetite Nanoparticles co-treated with Daunorubicin] results in decreased expression of BCL2 protein (PMID 19421372)
- Magnetite Nanoparticles promotes the reaction [bromotetrandrine promotes the reaction [Daunorubicin results in decreased expression of BCL2 mRNA]] (PMID 19421372)
- Magnetite Nanoparticles promotes the reaction [Daunorubicin results in decreased expression of BCL2 mRNA] (PMID 19421372)
- [Daunorubicin co-treated with TNFSF10 protein] results in increased expression of BID protein (PMID 12780785)
- [bromotetrandrine co-treated with Daunorubicin] results in decreased expression of BIRC5 mRNA (PMID 21362215)
- [bromotetrandrine co-treated with Daunorubicin] results in decreased expression of BIRC5 protein (PMID 21362215)
- [Daunorubicin co-treated with bromotetrandrine co-treated with Magnetite Nanoparticles] results in decreased expression of BIRC5 mRNA (PMID 21720514)
- [Daunorubicin co-treated with bromotetrandrine co-treated with Magnetite Nanoparticles] results in decreased expression of BIRC5 protein (PMID 21720514)
- [Daunorubicin co-treated with bromotetrandrine] results in decreased expression of BIRC5 mRNA (PMID 21720514)
- [Daunorubicin co-treated with bromotetrandrine] results in decreased expression of BIRC5 protein (PMID 21720514)
- BTRC protein inhibits the reaction [Daunorubicin results in decreased expression of SP1 protein] (PMID 34963561)
- BTRC protein modified form inhibits the reaction [Daunorubicin results in decreased expression of SP1 protein] (PMID 34963561)
- Daunorubicin results in increased expression of and results in increased stability of BTRC mRNA (PMID 34963561)
- MAP2K1 protein inhibits the reaction [Daunorubicin results in increased expression of BTRC mRNA] (PMID 34963561)
- MAP2K1 protein inhibits the reaction [Daunorubicin results in increased expression of BTRC protein] (PMID 34963561)
- CACNA1S affects the susceptibility to Daunorubicin (PMID 17545624)
- [bromotetrandrine co-treated with Daunorubicin] results in increased expression of CASP3 mRNA (PMID 19421372)
- [bromotetrandrine co-treated with Daunorubicin] results in increased expression of CASP3 protein (PMID 19421372)
- bromotetrandrine promotes the reaction [[ferric oxide co-treated with ferrous oxide co-treated with Daunorubicin] results in increased expression of CASP3 protein] (PMID 19421372)
- bromotetrandrine promotes the reaction [[Magnetite Nanoparticles co-treated with Daunorubicin] results in increased expression of CASP3 mRNA] (PMID 19421372)
- [Daunorubicin co-treated with bromotetrandrine co-treated with Magnetite Nanoparticles] results in increased expression of CASP3 mRNA (PMID 21720514)
- [Daunorubicin co-treated with bromotetrandrine co-treated with Magnetite Nanoparticles] results in increased expression of CASP3 protein (PMID 21720514)
- [Daunorubicin co-treated with bromotetrandrine] results in increased expression of CASP3 mRNA (PMID 21720514)
- [Daunorubicin co-treated with bromotetrandrine] results in increased expression of CASP3 protein (PMID 21720514)
- [Daunorubicin co-treated with Magnetite Nanoparticles] results in increased expression of CASP3 mRNA (PMID 19918366)
- [Daunorubicin co-treated with TNFSF10 protein] results in increased activity of CASP3 protein (PMID 12780785)
- [Magnetite Nanoparticles co-treated with Daunorubicin] promotes the reaction [bromotetrandrine results in increased expression of CASP3 protein] (PMID 19421372)
- [Magnetite Nanoparticles co-treated with Daunorubicin] results in increased expression of CASP3 mRNA (PMID 19421372)
- [Magnetite Nanoparticles co-treated with Daunorubicin] results in increased expression of CASP3 protein (PMID 19421372)
- Magnetite Nanoparticles promotes the reaction [[bromotetrandrine co-treated with Daunorubicin] results in increased expression of CASP3 mRNA] (PMID 19421372)
- [Daunorubicin co-treated with TNFSF10 protein] results in increased activity of CASP8 protein (PMID 12780785)
